Organism: Homo sapiens

Steps (the source gives no order):

Step 1: SLC33A1 transports Ac-CoA from cytosol to Golgi lumen
The human gene SLC33A1 encodes acetyl-CoA transporter AT1 (Kanamori et al. 1997). Acetyl-CoA is transported to the lumen of the Golgi apparatus, where it serves as the substrate of acetyltransferases that O-acetylates sialyl residues of gangliosides and glycoproteins. Defects in SLC33A1 are the cause of spastic paraplegia autosomal dominant type 42 (SPG42) which is a neurodegenerative disorder (Lin et al. 2008).
Inputs: Ac-CoA [cytosol]
Outputs: Ac-CoA [Golgi lumen]
Catalysed by: SLC33A1 [Golgi membrane], acetyl-CoA transmembrane transporter activity
Where:
  Ac-CoA = acetyl-CoA(4-)
Evidence (PubMed): 9096318, 19061983

Step 2: Na+-dependent multivitamin transporter
Biotin (vitamin H or B7) is a water-soluble B-complex vitamin. Biotin is a cofactor in the metabolism of fatty acids and leucine, and it plays a role in gluconeogenesis. D-Pantothoate (vitamin B5), is a water-soluble vitamin needed to form coenzyme-A (CoA), and is critical in the metabolism and synthesis of carbohydrates, proteins, and fats. Lipoic acid is an organosulfur compound, the R-enantiomer of which is an essential cofactor for many enzyme complexes.
The human SLC5A6 encodes the Na+-dependent multivitamin transporter SMVT (Prasad PD et al, 1999; Wang H et al, 1999). SMVT co-transports these vitamins/cofactors into cells with Na+ ions electrogenically. PDZ domain-containing protein 11 (PDZD11 aka AIPP1) is a cytosolic protein with a single PDZ domain which can bind to the C-terminal class 1 PDZ binding motif of SMVT, resulting in a significant induction of vitamin uptake over that with SMVT alone (Nabokina et al. 2011).
Inputs: 2 Na+ [extracellular region] + vitamins transported by SMVT [extracellular region]
Outputs: 2 Na+ [cytosol] + vitamins transported by SMVT [cytosol]
Catalysed by: SLC5A6:PDZD11 [plasma membrane], sodium-dependent multivitamin transmembrane transporter activity
Where:
  vitamins transported by SMVT = any of Btn, LIPA, PanK
  Btn = biotin
  LIPA = lipoic acid
  PanK = (R)-pantothenate
  SLC5A6:PDZD11 = complex of SLC5A6, PDZD11
Evidence (PubMed): 10329687, 10334869, 21183659

Participating genes (sub-pathways included) (32): APOD, ARL2, ARL2BP, LCN1, LCN12, LCN15, LCN9, PDZD11, SLC25A4, SLC25A5, SLC25A6, SLC27A1, SLC27A4, SLC27A6, SLC28A1, SLC28A2, SLC28A3, SLC29A1, SLC29A2, SLC29A3, SLC29A4, SLC33A1, SLC35A1, SLC35A2, SLC35A3, SLC35B2, SLC35B3, SLC35B4, SLC35C1, SLC35D1, SLC35D2, SLC5A6

These steps make up the pathway: Transport of vitamins, nucleosides, and related molecules
Reactome R-HSA-425397

Part of: SLC-mediated transmembrane transport
Sub-pathways:
- Transport of nucleotide sugars
- Transport of fatty acids
- Transport of nucleosides and free purine and pyrimidine bases across the plasma membrane

This section groups the processes mediated by SLC transporters, by which vitamins and cofactors, as well as nucleosides, nucleotides, nucleobases, and related molecules cross lipid bilayer membranes (He et al. 2009).
The human SLC5A6 encodes the Na+-dependent multivitamin transporter SMVT (Prasad et al. 1999). SMVT co-transports biotin (vitamin B7), D-Pantothoate (vitamin B5) and lipoic acid into cells with Na+ ions electrogenically.
Four SLC gene families encode transporters that mediate the movement of nucleosides and free purine and pyrimidine bases across the plasma membrane. These transporters play key roles in nucleoside and nucleobase uptake for salvage pathways of nucleotide synthesis, and in the cellular uptake of nucleoside analogues used in the treatment of cancers and viral diseases (He et al. 2009).
The human gene SLC33A1 encodes acetyl-CoA transporter AT1 (Kanamori et al. 1997). Acetyl-CoA is transported to the lumen of the Golgi apparatus, where it serves as the substrate of acetyltransferases that O-acetylates sialyl residues of gangliosides and glycoproteins.
Nucleotide sugars are used as sugar donors by glycosyltransferases to create the sugar chains for glycoconjugates such as glycoproteins, polysaccharides and glycolipids. Glycosyltransferases reside mainly in the lumen of the Golgi apparatus and endoplasmic reticulum (ER) whereas nucleotide sugars are synthesized in the cytosol. The human solute carrier family SLC35 encode nucleotide sugar transporters (NSTs), localised on Golgi and ER membranes, which can mediate the antiport of nucleotide sugars in exchange for the corresponding nucleoside monophosphates (eg. UMP for UDP-sugars) (Handford et al. 2006).
Long chain fatty acids (LCFAs) can be used for energy sources and steroid hormone synthesis and regulate many cellular processes such as inflammation, blood pressure, the clotting process, blood lipid levels and the immune response. The SLC27A family encode fatty acid transporter proteins (FATPs) (Stahl 2004).
The SLC gene family members SLCO1 SLCO2 and SLCO3 encode organic anion transporting polypeptides (OATPs). OATPs are membrane transport proteins that mediate the sodium-independent transport of a wide range of amphipathic organic compounds including bile salts, steroid conjugates, thyroid hormones, anionic oligopeptides and numerous drugs (Hagenbuch & Meier 2004).
Evidence (PubMed): 14579113, 19164095, 10334869, 9096318, 23506886, 16981043